Curated chemical-gene interactions, Comparative Toxicogenomics Database
Organism: Bos taurus

Effects on cell and tissue processes:
- the compound inhibits the reaction [Potassium results in increased catecholamine secretion], in Adrenal Medulla, Chromaffin Cells, Cells, Cultured (PMID 9151946)
- the compound inhibits the reaction [Ruthenium Red results in decreased release of sequestered calcium ion into cytosol], in Adrenal Medulla, Mitochondria (PMID 7540145)

Compound: Cinnarizine (MeSH D002936)
